Roles of the IGF Axis in the Regulation of the Metabolism: Interaction and Difference between Insulin Receptor Signaling and IGF-I Receptor Signaling
The Roles of the IGF Axis in the Regulation of the Metabolism: Interaction and Difference between Insulin Receptor Signaling and IGF-I Receptor Signaling. Tomoko Okuyama, et al. Int J Mol Sci. 2021 Jul;22(13):6817. PMC8268872, F1

Schematic illustration of IGF-I receptor/insulin receptor and downstream intracellular signaling. The IGF-I receptor (IGF-IR) and the insulin receptor (IR: IR-A and IR-B) possess a respective affinity for insulin, IGF-I, and IGF-II. IGF-IR and IR can interact by forming hybrid receptors or by cross-talking in downstream intracellular signaling pathways. The sizes of the arrows show the amplitudes of each signaling pathway within the multiplicity of ligand-receptor interactions.

Text mining of the figure suggests these Homo sapiens genes: IRS1, MTOR, GRB2
Text mining of the figure suggests these Mus musculus genes: Mtor, Grb2, ras
